Phthalate-4,5-cis-dihydrodiol (cpd02906) in ModelSEED biochemistry

formula C8H6O6, charge -2, mass 198.0; SMILES O=C([O-])C1=C[C@@H](O)[C@@H](O)C=C1C(=O)[O-]; InChIKey MFSRJRFDIILHFC-OLQVQODUSA-L

Synonyms: cis-4,5-Dihydroxycyclohexa-1(6),2-diene-1,2-dicarboxylate; cis-4,5-dihydroxycyclohexa-1(6),2-diene-1,2-dicarboxylate; cis-4,5-dihydroxycyclohexa-2,6-diene-1,2-dicarboxylate; cis-4,5-dihydroxycyclohexa-2,6-diene-1,2-dicarboxylate dianion; phthalate 4,5-cis-dihydrodiol; rel-(4R,5S)-4,5-dihydroxycyclohexa-2,6-diene-1,2-dicarboxylate

KEGG C04783; MetaCyc CPD-12651; ChEBI 58237

Formed in:
- NADH + O2 + H+ + Phthalate => NAD + Phthalate-4,5-cis-dihydrodiol (rxn02593, EC 1.14.12.7)
Consumed in:
- NAD + Phthalate-4,5-cis-dihydrodiol <=> NADH + H+ + 4,5-Dihydroxyphthalate (rxn03587, EC 1.3.1.64)